L-tyrosine biosynthesis II

Organisms with evidence: Arabidopsis thaliana, Nicotiana sylvestris, Petunia x hybrida, Sorghum bicolor, Zea mays
Source: PlantCyc 17.0

Identifier: PWY-3461
Pathway class: L-tyrosine Biosynthesis
Part of: superpathway of L-phenylalanine and L-tyrosine biosynthesis
Linked pathways: L-tyrosine -> rosmarinic acid biosynthesis I
Expected taxonomic range: Embryophyta; Fungi; Bacteria
References: PMID 12354106, 3985619, 4379953

Summary:
The three aromatic amino acids, tryptophan, tyrosine, and phenylalanine, derived from the common precursor chorismate, are not only constituents of proteins but also precursors of many secondary metabolites found in plants. There are two possible routes to synthesize tyrosine from the intermediate prephenate: via arogenate by the activity of prephenate aminotransferase or via p-hydroxyphenylpyruvate by the activity of prephenate dehydrogenase. The p-hydroxyphenylpyruvate route has been confirmed in many microorganisms including E.coli and yeast. However, compiling evidence suggests that many plants employ the arogenate route. The alternative p-hydroxyphenylpyruvate route cannot be completely ruled out for plants based on the facts: 1) early studies detected prephenate dehydrogenase activity in mung bean shoots[PMID 4379953], 2) the Arabidopsis arogenate dehydrogenase TyrAAT2 presents a weak prephenate dehydrogenase activity[PMID 12354106], even though the high Km for prephenate and low specific activity of prephenate dehydrogenase reaction indicates the reaction is unlikely physiologically significant. The two alternative routes have been reported co-exist in many other microorganisms. Arogenate is the branch-point and the immediate precursor for the synthesis of both tyrosine and phenylalanine. Arogenate dehydrogenase is the key enzyme channeling arogenate towards tyrosine synthesis. Its activity is strongly feedback inhibited by tyrosine. The Arabidopsis arogenate dehydrogenase is strictly NADP-dependent, whereas the maize enzyme is strictly NAD-dependent[PMID 12354106].

Reaction steps:
1. chorismate <=> prephenate (EC 5.4.99.5; CHORISMATEMUT-RXN)
   enzyme: GRMZM2G116087_P01 [Zea mays], encoded by GRMZM2G116087_P01; located in chloroplast stroma
   enzyme: chorismate mutase [Arabidopsis thaliana], encoded by AT1G69370; evidence: PMID 10564818, 8953244. Note: Three genes encoding chorismate mutase exist in Arabidopsis. AtCM1 and CM-3 are the plastidic isoforms, and AtCM2 the cytosolic isoform. The three genes are expressed in different tissues. In addition, AtCM1 is elicitor- and pathogen induced. Enzymatic activities of the three isoforms were demonstrated by complementing an E.coli and a yeast chorismate mutase-deficient strain. The enzymatic activities of AtCM1 and CM-3 are inhibited by phenylalanine and tyrosine, whereas the enzymatic activity of AtCM2 is not affected. Whilst the role of AtCM1 and CM-3 in tyrosine and phenylalanine biosynthesis is sound, the physiological role of AtCM2 is not clea
   enzyme: chorismate mutase [Zea mays], encoded by Zm00001d015509; located in cytosol
   enzyme: chorismate mutase [Arabidopsis thaliana], encoded by AT5G10870, AT3G29200; evidence: PMID 8953244, 10564818. Note: Three genes encoding chorismate mutase exist in Arabidopsis. AtCM1 and CM-3 are the plastidic isoforms, and AtCM2 the cytosolic isoform. The three genes are expressed in different tissues. In addition, AtCM1 is elicitor- and pathogen induced. Enzymatic activities of the three isoforms were demonstrated by complementing an E.coli and a yeast chorismate mutase-deficient strain. The enzymatic activities of AtCM1 and CM-3 are inhibited by phenylalanine and tyrosine, whereas the enzymatic activity of AtCM2 is not affected. Whilst the role of AtCM1 and CM-3 in tyrosine and phenylalanine biosynthesis is sound, the physiological role of AtCM2 is not clear.
2. prephenate + L-aspartate <=> L-arogenate + oxaloacetate (EC 2.6.1.78; PREPHENATE-ASP-TRANSAMINE-RXN)
   no enzyme is linked to this step in the database
3. prephenate + L-glutamate <=> L-arogenate + 2-oxoglutarate (EC 2.6.1.79; PREPHENATE-TRANSAMINE-RXN)
   enzyme: prephenate aminotransferase [Nicotiana sylvestris], gene not recorded
   enzyme: prephenate aminotransferase [Petunia x hybrida], gene not recorded
   enzyme: prephenate aminotransferase [Arabidopsis thaliana], encoded by AT2G22250; located in plastid
   follows step 1
4. L-arogenate + NADP+ => L-tyrosine + CO2 + NADPH (EC 1.3.1.78; RXN-5682)
   enzyme: arogenate dehydrogenase [Arabidopsis thaliana], encoded by AT1G15710; located in plastid; evidence: PMID 12354106. Note: There are two arogenate dehydrogenases in Arabidopsis, TyrAAT1 and TyrAAT2. TyrAAT1 has unusual structure in that there are two highly similar domains in a single polypeptide chain. Both domains possess arogenate dehydrogenase activity. As a result, TyrAAT1 has a catalytic efficiency (Kcat/Km) four times higher than that of TyrAAT2. TyrAAT2 also has weak prephenate dehydrogenase activity, whereas TyrAAT1 does not. Both enzymes are strictly NADP-dependent. Both are strongly feedback inhibited by tyrosine. TyrAAT1 is a monomer, whereas TyrAAT2 is a oligomer with a molecular mass greater than 600 kDa.
   enzyme: arogenate dehydrogenase [Arabidopsis thaliana], encoded by AT5G34930; evidence: PMID 12354106. Note: There are two arogenate dehydrogenases in Arabidopsis, TyrAAT1 and TyrAAT2. TyrAAT1 has unusual structure in that there are two highly similar domains in a single polypeptide chain. Both domains possess arogenate dehydrogenase activity. As a result, TyrAAT1 has a catalytic efficiency (Kcat/Km) four times higher than that of TyrAAT2. TyrAAT2 also has weak prephenate dehydrogenase activity, whereas TyrAAT1 does not. Both enzymes are strictly NADP-dependent. Both are strongly feedback inhibited by tyrosine. TyrAAT1 is a monomer, whereas TyrAAT2 is a oligomer with a molecular mass greater than 600 kDa.
   follows step 2

Genes (8): GRMZM2G116087_P01, AT1G69370, Zm00001d015509, AT5G10870, AT3G29200, AT2G22250, AT1G15710, AT5G34930
